Organism: Rattus norvegicus
Source: PhosphoSitePlus regulatory sites

Modified sites with a known effect (3):
- T14 phosphorylation: IEKIGEGtYGVVYKG | domain Pkinase | process: cell cycle regulation | PMID 36125973
- Y15 phosphorylation: EKIGEGTyGVVYKGR | domain Pkinase | process: cell cycle regulation | PMID 36125973
- T161 phosphorylation: GIPIRVYtHEVVTLW | domain Pkinase | process: cell cycle regulation | PMID 36125973

Protein: Cdk1 (cyclin-dependent kinase 1)
Protein type: Cell cycle regulation; EC 2.7.11.22; EC 2.7.11.23; KINASE; Kinase, protein; Motility/polarity/chemotaxis; Protein kinase, CMGC; Protein kinase, Ser/Thr (non-receptor)
UniProt: P39951
